Citrate cycle (TCA cycle) in Escherichia coli
Subsystem of Escherichia coli str. B substr. BL21(DE3) (BioModels MODEL2408040002), a genome-scale metabolic model of Escherichia coli. It holds 7 reactions and 10 genes.
The model assigns no subsystems; reactions are grouped by the KEGG pathway of their KEGG reaction, so a group may be only a fragment of its pathway.

1. Fumarase, EC 4.2.1.2
   Fumarate + H2O <=> L-Malate  (cytosol)
   Genes: fumB or fumA or fumC

2. Malate dehydrogenase, EC 1.1.1.299, 1.1.1.37
   L-Malate + NAD+ <=> H+ + NADH + Oxaloacetate  (cytosol)
   Genes: mdh

3. Citrate synthase, EC 2.3.3.1, 2.3.3.16, 2.3.3.3
   Acetyl-CoA + H2O + Oxaloacetate => Citrate + CoA + H+  (cytosol)
   Genes: gltA

4. Aconitase (half-reaction A, Citrate hydro-lyase), EC 4.2.1.3
   Citrate <=> Cis-Aconitate + H2O  (cytosol)
   Genes: acnB or acnA

5. Aconitase (half-reaction B, Isocitrate hydro-lyase), EC 4.2.1.3
   Cis-Aconitate + H2O <=> Isocitrate  (cytosol)
   Genes: acnB or acnA

6. Phosphoenolpyruvate carboxykinase, EC 4.1.1.49
   ATP + Oxaloacetate => ADP + CO2 + Phosphoenolpyruvate  (cytosol)
   Genes: pck

7. Succinyl-CoA synthetase (ADP-forming), EC 6.2.1.5
   ATP + CoA + Succinate <=> ADP + Phosphate + Succinyl-CoA  (cytosol)
   Genes: sucD and sucC

Genes: gltA, pck, mdh, fumB, fumA, fumC, sucD, sucC, acnB, acnA